# RRAGC
Type: protein
Organism: Homo sapiens
Identifier: Q9HB90
Protein name: Ras-related GTP-binding protein C

Targets:
RRAGC up-regulates RPTOR by binding; target in mTORC1. PMID 20006481
RRAGC up-regulates mTORC1 (complex) by binding. PMID 20006481
RRAGC is a component of RAGAC (complex). PMID 20381137
RRAGC is a component of RAGBC (complex). PMID 20381137